MNXR122225: RXN-8287.c

Reaction: sucrose + stachyose = 2 raffinose
Mass and charge balanced.
Compounds:
- sucrose (MNXM1104180; chebi:17992), C12H22O11, charge 0, SMILES OC[C@H]1O[C@@](CO)(O[C@H]2O[C@H](CO)[C@@H](O)[C@H](O)[C@H]2O)[C@@H](O)[C@@H]1O
- stachyose (MNXM729340; chebi:17164), C24H42O21, charge 0, SMILES OC[C@H]1O[C@H](OC[C@H]2O[C@H](OC[C@H]3O[C@H](O[C@]4(CO)O[C@H](CO)[C@@H](O)[C@@H]4O)[C@H](O)[C@@H](O)[C@@H]3O)[C@H](O)[C@@H](O)[C@H]2O)[C@H](O)[C@@H](O)[C@H]1O
- raffinose (MNXM1108339; chebi:16634), C18H32O16, charge 0, SMILES OC[C@H]1O[C@H](OC[C@H]2O[C@H](O[C@]3(CO)O[C@H](CO)[C@@H](O)[C@@H]3O)[C@H](O)[C@@H](O)[C@@H]2O)[C@H](O)[C@@H](O)[C@H]1O
EC numbers: 2.4.1; 2.4.1.-

The same reaction in each source database:
- MetaCyc RXN-8287: 2 raffinose => stachyose + sucrose
- ModelSEED rxn24753 (RXN-8287.c): 2 Melitose = Sucrose + Stachyose
